CASP14 mutation
KEGG variant 23581v1, Homo sapiens
Type: Loss of function
Gene: CASP14  caspase 14

Variations:
- mutations; OmimVar: 605848

Networks:
- Cornified envelope formation (nt06545)

Diseases:
- Autosomal recessive congenital ichthyosis (H00734)

References:
- Kirchmeier P et al. Whole-Exome-Sequencing Reveals Small Deletions in CASP14 in Patients with Autosomal Recessive Inherited Ichthyosis. Acta Derm Venereol 96:102-104 (2017) PMID:27494380
